# C1b-C1x:O2b+*-*+C1y:C2b-C2x; C1b-C1y:*-C1z:C1b+C2b-C1x+C1y; C2b-C1y:*-C1x:C1b+C2c-C1y+C1z; C2b-C2x:*-*:C1b+C2c-C1x+C2y; C2c-C1z:*-C1y:C1a+C1a+C2b-C1a+C1a+C1y; C2c-C2y:*-*:C1a+C1b+C2b-C1a+C1x+C2x
KEGG reaction class RC02789 (atom-type changes at the reaction centre, the different atoms and the matched atoms)

Substrate-product pairs
  Geranyl diphosphate / (+)-3-Carene

Reactions
  Geranyl diphosphate <=> (+)-3-Carene + Diphosphate (R09963)

Pathways
  Monoterpenoid biosynthesis (rn00902)
  Metabolic pathways (rn01100)
  Biosynthesis of secondary metabolites (rn01110)

Orthologs
  (+)-car-3-ene synthase [EC:4.2.3.107] (K21938)
